Reaction: H2O + L-Isoleucine + O2 <-> NH3 + H2O2 + 3-Methyl-2-oxopentanoate (SABIO-RK)

Agkistrodon rhodostoma: L-amino-acid oxidase (EC 1.4.3.2).
  H2O + O2 + L-Isoleucine => H2O2 + 3-Methyl-2-oxopentanoate + NH3; rate law Michaelis-Menten; pH 8.5, 25 °C; kcat 1.16 s^-1, kcat/Km(L-Isoleucine) 1450 M^-1 s^-1, Km(L-Isoleucine) 0.0008 M, concentration(unknown compound) 0.002 to 0.007 mg/ml
Bungarus fasciatus: L-amino-acid oxidase (EC 1.4.3.2).
  L-Isoleucine + H2O + O2 => H2O2 + NH3 + 3-Methyl-2-oxopentanoate; rate law Michaelis-Menten; pH 8.5, 25 °C; kcat 66.7 s^-1, Km(L-Isoleucine) 0.00164 M, kcat/Km(L-Isoleucine) 4.067e+04 M^-1 s^-1, concentration(unknown compound) 0.004 to 0.02 mg/ml
Daboia russelii: L-amino-acid oxidase (EC 1.4.3.2), G8XQX1. Source: Cloning, characterization and mutagenesis of Russell's viper venom L-amino acid oxidase: Insights into its catalytic mechanism (PMID 21802487).
  O2 + H2O + L-Isoleucine => H2O2 + 3-Methyl-2-oxopentanoate + NH3; tissue venom; cofactor FAD; rate law Michaelis-Menten; pH 7.5, 25 °C; concentration(L-Isoleucine) 3e-08 to 9.79e-05 M, concentration(unknown compound) 0.002 mg/ml, Km(L-Isoleucine) 0.0014 M, kcat/Km(L-Isoleucine) 3720 M^-1 s^-1
Daboia russelii: L-amino-acid oxidase (EC 1.4.3.2), P0DI90. Source: Two L-amino acid oxidase isoenzymes from Russell's viper (Daboia russelli russelli) venom with different mechanisms of inhibition by substrate analogs (PMID 18384385).
  L-Isoleucine + H2O + O2 => H2O2 + NH3 + 3-Methyl-2-oxopentanoate; tissue venom; cofactor FAD; rate law Michaelis-Menten; pH 6.8, 25 °C; Km(L-Isoleucine) 0.00189 M, kcat/Km(L-Isoleucine) 6500 M^-1 s^-1, concentration(unknown compound) 1.5e-08 to 3e-08 M, concentration(L-Isoleucine) 1.5e-05 to 0.0001 M
Daboia russelii: L-amino-acid oxidase (EC 1.4.3.2), P86535. Source: Two L-amino acid oxidase isoenzymes from Russell's viper (Daboia russelli russelli) venom with different mechanisms of inhibition by substrate analogs (PMID 18384385).
  L-Isoleucine + H2O + O2 => H2O2 + 3-Methyl-2-oxopentanoate + NH3; tissue venom; cofactor FAD; rate law Michaelis-Menten; pH 6.8, 25 °C; concentration(unknown compound) 1.5e-08 to 3e-08 M, concentration(L-Isoleucine) 1.5e-05 to 0.0001 M, Km(L-Isoleucine) 0.00144 M, kcat/Km(L-Isoleucine) 8800 M^-1 s^-1
Naja kaouthia: L-amino-acid oxidase (EC 1.4.3.2), P0C2D4. Source: Purification and properties of the L-amino acid oxidase from monocellate cobra (Naja naja kaouthia) venom (PMID 1612186).
  H2O + O2 + L-Isoleucine => 3-Methyl-2-oxopentanoate + H2O2 + NH3; tissue venom; rate law Michaelis-Menten; pH 8.5, 25 °C; concentration(unknown compound) 0.0024 mg/ml, Km(L-Isoleucine) 0.005 M, kcat 3.58 s^-1, kcat/Km(L-Isoleucine) 716 M^-1 s^-1
Ophiophagus hannah: L-amino-acid oxidase (EC 1.4.3.2).
  O2 + L-Isoleucine + H2O => 3-Methyl-2-oxopentanoate + NH3 + H2O2; rate law Michaelis-Menten; pH 8.5, 25 °C; Km(L-Isoleucine) 0.0013 M, concentration(unknown compound) 0.005 mg/ml, kcat/Km(L-Isoleucine) 1.017e+04 M^-1 s^-1, kcat 13.5 s^-1